Human-GEM: Heme degradation
Organism: Homo sapiens
3 reactions and 3 genes.

- 5 H+ + heme + 3 NADPH + 3 O2 -> biliverdin + CO + Fe2+ + 3 H2O + 3 NADP+ in the cytosol. Heme Oxygenase 1 (EC 1.14.14.18), encoded by HMOX1 or HMOX2. PMID 16356137. MetaNetX MNXR100681.
- bilirubin-monoglucuronoside + UDP-glucuronate -> bilirubin-bisglucuronoside + UDP in the endoplasmic reticulum. Bilirubin Di-Glucuronide Production (EC 2.4.1.17), encoded by UGT1A8. PMID 6806320, 19880533. MetaNetX MNXR154864.
- bilirubin + UDP-glucuronate <-> bilirubin-monoglucuronoside + UDP in the cytosol. UDP-Glucuronosyltransferase 1-10 Precursor, Cytosol (EC 2.4.1.17), no gene assigned. PMID 21749716. MetaNetX MNXR124667.

Genes: HMOX1, HMOX2, UGT1A8